testosterone-3-carboxymethyloxime-bovine serum albumin conjugate
Homo sapiens, Comparative Toxicogenomics Database, MeSH C045037

Testosterone-3-carboxymethyloxime-bovine serum albumin conjugate affects the expression of mRNA:
- ABCB1, ABCG2, ADM, ALDOA, ALPK3, APPBP2, APPL1, AR, AREG, BHLHE41, BNIP3, BRCA1, CDK6, CDKN2A, CITED2, CP, CREB1, CTDSP1, CXCR4, DAND5, EGLN1, EGR1, EHMT2, ENG, ENO1, EPO, ETS1, FECH, FOS, FOXO1, FURIN, GATA2, GCK, GNRH1, GSN, HDAC1, HDAC7, HDAC9, HIF1A, HIP1, HMOX1, HNF4A, HNRNPA1, HOOK1, HOOK2, HOXB13, HSP90AA1, HSPG2, IGFBP1, JUN, KAT2B, KAT5, KCNA5, KDM1A, KDM4C, KIF2A, KLK1, KLK2, KLK3, LATS2, LDHA, LEP, MAK, MAP2K4, MAP2K6, MAP4K2, MAPK1, MAPK8, MBD4, MCL1, MDM2, MED1, NCOA1, NCOA2, NCOA6, NKX3-1, NOS2, NPEPPS, NPM1, NR0B1, NR2C2, NT5E, PA2G4, PATZ1, PAWR, PDE9A, PELP1, PIAS3, PIAS4, PLAG1, PLIN2, PRRX1, PSAT1, PSG1, PTK2, PTK2B, RAF1, RCHY1, REL, SCP2, SERPINB2, SERPINE1, SLC2A3, SLC36A1, SMARCC1, SP1, SPDEF, SRC, SRF, SRY, SVIL, SYCP2, TAS1R2, TBC1D9, TCF4, TCF7L2, TERT, TF, TFRC, TGIF1, TMPRSS2, TRIM24, UBE2I, VAV3, ZMIZ1, ZMIZ2, ZNF318 (PMID 20189893)

Testosterone-3-carboxymethyloxime-bovine serum albumin conjugate results in increased expression of mRNA:
- AKT1, CARM1, CCND1, CEBPA, CXCL12, DNAJA1, EPOR, FHL2, FKBP4, HK1, HK2, IL10, KAT7, NANOS2, NCOA4, NDRG1, NRIP1, PFKFB3, PFKL, PGK1, PGM1, PKM, PKN1, PRDX1, RACK1, RNF4, RPS6KA3, SENP1, SLC2A1, TFF3, TGFB1I1, TIMP1, TXNRD3 (PMID 20189893)

Testosterone-3-carboxymethyloxime-bovine serum albumin conjugate results in decreased expression of mRNA:
- ACTA1, AKR1B1, BHLHE40, CA9, CTDSP2, DELEC1, EDN1, EGLN3, EPX, F2RL3, F3, ID2, KCNA4, KDM3A, NR3C1, PFKL, PGK1, PIAS1, PROS1, PYDC1, SHBG, SIRT1, TNFRSF14, TNFSF14, UBA3 (PMID 20189893)

Testosterone-3-carboxymethyloxime-bovine serum albumin conjugate results in increased activity of:
- CASP3, STAT3 (PMID 20189893)

Testosterone-3-carboxymethyloxime-bovine serum albumin conjugate results in increased phosphorylation of protein:
- CREB1 (PMID 20189893)

Interactions in context:
- EPO inhibits the reaction [testosterone-3-carboxymethyloxime-bovine serum albumin conjugate results in decreased expression of ACTA1 mRNA] (PMID 20189893)
- EPO inhibits the reaction [testosterone-3-carboxymethyloxime-bovine serum albumin conjugate results in increased activity of CASP3] (PMID 20189893)
- EPO affects the reaction [testosterone-3-carboxymethyloxime-bovine serum albumin conjugate results in increased expression of EPOR mRNA] (PMID 20189893)
- pyrazolanthrone inhibits the reaction [testosterone-3-carboxymethyloxime-bovine serum albumin conjugate results in increased expression of EPOR mRNA] (PMID 20189893)
- Wortmannin inhibits the reaction [testosterone-3-carboxymethyloxime-bovine serum albumin conjugate results in increased expression of EPOR mRNA] (PMID 20189893)
